Pathway figure: In DKD, PPARG integrates key pathological signals in mesangial cells and directly regulates clinically relevant renal injury
Paper: Roles of the peroxisome proliferator-activated receptors (PPARs) in the pathogenesis of diabetic kidney disease (DKD). Zhi Zheng, et al. Cell Death Discov. 2026;12(NA). PMC13183893, F3
Candidate Homo sapiens genes, from OCR of the figure and alias matching: COL6A1, COL6A2, COL6A3, COL6A5, COL6A6, COL7A1, COL8A1, COL8A2, COL9A1, COL9A2, COL9A3, COL10A1, COL11A1, COL11A2, COL12A1, COL13A1, COL14A1, COL15A1, COL16A1, COL17A1, COL18A1, COL19A1, COL20A1, COL21A1, COL22A1, COL23A1, COL24A1, COL25A1, COL26A1, COL27A1, COL28A1, COL1A1, COL1A2, COL4A1, COL4A2, COL4A3, COL4A4, COL4A5, COL4A6, COL5A1, COL5A2, COL5A3, CCL2, CCL5, NR1H3, ABCA1, SMAD1, SMAD4, SMAD5, SMAD6, SMAD7, SMAD9, SMAD2, SMAD3, TGFB1, TGFB2, TGFB3, SERPINE1, MIR27A, TUG1

Caption: PPARγ mediates anti-inflammatory effects by inhibiting the AGE-RAGE pathway and NF-κB pathway. Moreover, PPARγ exerts antifibrotic effects by antagonizing TGF-β signaling and downregulating Collagen I, Collagen IV, PAI-1, and fibronectin. Furthermore, PPARγ alleviates lipid accumulation through the LXRα-ABCA1 axis. The activity of PPARγ is controlled by epigenetic factors such as miR-27a and lncRNA TUG1. PPARγ agonists (e.g., rosiglitazone, troglitazone) orchestrate the aforementioned pathways to collectively exert renoprotective effects and delay the functional decline of DKD. PPARγ peroxisome proliferator-activated receptor gamma, DKD diabetic kidney disease, Collagen IV type IV collagen, Collagen I type I collagen, TGF-β Transforming growth factor-β, 15d-PGJ2 15-deoxy-Δ12,14-prostaglandin J2, PAI-1 plasminogen activator inhibitor-1, MCP-1 monocyte chemoattractant protein-1, RANTES Regulated upon activation, normal T-cell expressed and secreted, AGE advanced glycation end product, RAGE receptor for advanced glycation end product, LXRα liver X receptor α, ABCA1 ATP-binding cassette subfamily A member 1, lncRNA TUG1 long noncoding RNA taurine-upregulated gene 1; (created by Biorender.com)
